Regulated entity: PCGF1
Type: protein
Organism: Homo sapiens
Identifier: Q9BSM1
Protein name: Polycomb group RING finger protein 1

Curated causal relations that act on it:
- Ub:E2 (complex: E2 conjugating enzyme, Ubiquitin) up-regulates the activity of PCGF1 by ubiquitination.
  Evidence (PMID 34199813; Homo sapiens): The ubiquitination process is mediated sequentially by three classes of enzymes consisting of a Ub-activating enzyme E1, a Ub-conjugating enzyme E2, and a Ub ligase E3. Ub is first activated by E1 in an adenosine 5′-triphosphate (ATP)-dependent manner t